Compound: 1,1-Bis(4-hydroxyphenyl)ethane
KEGG compound C14349
Also called: Bisphenol E

[Properties]
* Formula: C14H14O2
* Exact mass: 214.0994
* Mol weight: 214.2598

[Cross-references]
* PubChem: 17395349
* ChEBI: 34029
* PDB-CCD: H48[PDBj]
* NIKKAJI: J93.735E
